Kinetic measurements of one enzymatic reaction
Homo sapiens: taurochenodeoxycholate 6alpha-hydroxylase (EC 1.14.14.57).
  forward direction; rate law Michaelis-Menten; pH 7.4, 37 °C; concentration(Piceid) 5e-06 to 0.00015 M, concentration(unknown compound) 4.67e-08 M, Km(Piceid) 7.3e-05 ± 8e-06 M, Vmax 4.333e-13 ± 2.333e-14 mol/s, kcat 0.062 s^-1, kcat/Km(Piceid) 850 M^-1 s^-1

Reaction: H+ + NADPH + O2 + Piceid <-> H2O + NADP+ + Tetrahydroxystilbene-3-beta-monoglucoside (SABIO-RK)